Nomifensine
Homo sapiens, Comparative Toxicogenomics Database, MeSH D009627

Nomifensine results in increased expression of mRNA:
- IL24, PID1, SLPI (PMID 32816093)

Nomifensine results in decreased expression of mRNA:
- MET, PTGS2 (PMID 32816093)

Nomifensine results in decreased activity of protein:
- ABCB4 (PMID 28437613)

Nomifensine binds to protein:
- SLC18A2 (PMID 7912402)

Interactions in context:
- Nomifensine inhibits the reaction [SLC6A3 protein results in increased uptake of Dopamine] (PMID 20875051)
- [Nomifensine results in decreased activity of SLC6A3 protein] which results in decreased susceptibility to 1-Methyl-4-phenylpyridinium (PMID 18206288)
- Nomifensine binds to and results in decreased activity of SLC6A4 protein (PMID 16272152)

Effects on cell and tissue processes:
- Nomifensine inhibits the reaction [Amphetamine affects cellular calcium ion homeostasis], in Mesencephalon, Neural Stem Cells, Cell Line, Intracellular Space (PMID 33269408)
- Nomifensine inhibits the reaction [Dopamine affects cellular calcium ion homeostasis], in Mesencephalon, Neural Stem Cells, Cell Line, Intracellular Space (PMID 33269408)
- Nomifensine results in decreased dopamine uptake, in Mesencephalon, Neural Stem Cells, Cell Line, Intracellular Space (PMID 33269408)
- Nomifensine results in decreased regulation of heart rate, in Heart (PMID 3234469)
